Organism: Cupriavidus taiwanensis (strain DSM 17343 / BCRC 17206 / CCUG 44338 / CIP 107171 / LMG 19424 / R1) (Ralstonia taiwanensis (strain LMG 19424))

Sub-pathway: pyridoxal 5'-phosphate from pyridoxamine 5'-phosphate
Step 1 of 1: Pyridoxine/pyridoxamine 5'-phosphate oxidase, gene pdxH (RALTA_A2292), UniProt B3R5Q8, EC 1.4.3.5
  pyridoxamine 5'-phosphate + O2 + H2O = pyridoxal 5'-phosphate + H2O2 + NH4(+) [RHEA:15817]
  pyridoxine 5'-phosphate + O2 = pyridoxal 5'-phosphate + H2O2 [RHEA:15149]
  Cofactors: FMN
  Function: Catalyzes the oxidation of either pyridoxine 5'-phosphate (PNP) or pyridoxamine 5'-phosphate (PMP) into pyridoxal 5'-phosphate (PLP).
  Evidence for the pathway: by sequence model

Sub-pathway: pyridoxal 5'-phosphate from pyridoxine 5'-phosphate
Step 1 of 1: Pyridoxine/pyridoxamine 5'-phosphate oxidase, gene pdxH (RALTA_A2292), UniProt B3R5Q8, EC 1.4.3.5
  pyridoxamine 5'-phosphate + O2 + H2O = pyridoxal 5'-phosphate + H2O2 + NH4(+) [RHEA:15817]
  pyridoxine 5'-phosphate + O2 = pyridoxal 5'-phosphate + H2O2 [RHEA:15149]
  Cofactors: FMN
  Evidence for the pathway: by sequence model

Pathway: pyridoxal 5'-phosphate salvage (cofactor metabolism) in Cupriavidus taiwanensis (strain DSM 17343 / BCRC 17206 / CCUG 44338 / CIP 107171 / LMG 19424 / R1) (Ralstonia taiwanensis (strain LMG 19424)).
